Candidate Homo sapiens genes, from OCR of the figure and alias matching: TPO, PTEN, MTOR, BTG2
Candidate Mus musculus genes, from OCR of the figure and alias matching: Tpo, act, ras, Pten, Mtor, Btg2, Gf1

Caption: miRNA pathways in myeloid differentiation and myeloid-derived malignancies. A: Schematic of adult definitive hematopoiesis. Multipotent, self-renewing HSCs (yellow background) give rise to lymphoid and myeloid multi-potent progenitors (orange background), which differentiate into mature blood cells (red background). B: Schematic of miR-regulated signaling cascades in myeloid differentiation. Cytokines and growth factors bind to their respective receptors to stimulate the activation of downstream signaling cascades. G-CSF signals primarily through the Ras/MEK/Erk MAPK pathway to induce granulocytic differentiation (blue arrows). Aberrations in Ras signaling, via gain-of-function mutations or otherwise, are known causes of MPD and AML (red knob-endline). All human Ras mRNAs possess let-7 binding sites in their 3′UTRs, subjecting the initiation of this cascade to let-7-mediated regulation. miR-34a targets MEK1 to inhibit cell proliferation during megakaryocyte differentiation. Expression of the transcriptional repressor Gfi1 is induced during the transition from CMP to GMP. Gfi1 negatively regulates the expression of miR-21 and miR-196b. Gfi1 loss-of-function mutations in mice and humans arrest myeloid development, and offer one underlying cause of SCN. Co-expression of miR-21 and miR-196b in wild-type bone marrow is sufficient to recapitulate a Gfi1-mutant block in neutrophil formation. In contrast, the AP-1 driven expression of the myeloid-enriched miR-21 amplifies Ras signaling by targeting several direct antagonists of the Ras/MEK/Erk pathway such as BTG2. miR-21 also targets several indirect antagonists of Ras signaling crosstalk within the PI3K/Akt pathway, including PTEN and PDCD4. The JNK and p38 MAPK signaling cascades are also regulated by miRNA. miR-24 represses MKP-7, a negative regulator upstream of JNK and p38 phosphorylation. Additionally, miRNAs play marked roles in the regulation of other lineages by targeting the expression of essential cell-surface receptors. miR-28 targets the thrombopoietin receptor to inhibit megakaryocyte differentiation (orange arrow). Overexpression of miR-28 is associated with MPN (red knob-end line). miR-24 targets the type I activin receptor ALK4 to inhibit erythropoiesis (maroon arrow). miR-221 and miR-222 also inhibit erythropoiesis by targeting the SCF receptor kit. ACT, activin; ALK4, activin type Ireceptor; AML, acute myeloid leukemia; AP-1, activator protein 1; B, B-cell; BTG2, B-cell translocation gene 2; CLP, common lymphoid progenitor; CMP, common myeloid progenitor; DC, dendritic cell; Er, erythrocytes; Erk, extracellular-signal-regulated kinases; G-CSF, granulocyte colony-stimulating factor; G-CSFR, granulocyte colony-stimulating factor receptor; Gfi1, growth factor-independent 1; GMP, granulocyte-monocyte progenitor; Gr, granulocytes/neutrophils; JNK, c-Jun N-terminal kinase; LT-HSC, long-term hematopoietic stem cell; MΦ, monocytes/macrophages; MEK, mitogen-activated protein kinase kinase; MEP, megakaryoid-erythroid progenitor; miR, microRNA; Mk, megakaryocytes; MKP-7, MAPK phosphatase-7; MPD, myeloproliferative disease; MPN, myeloproliferative neoplasm; MPP, multipotent progenitor; mTOR, mammalian target of rapamycin; NK, natural killer cell; PDCD4, programmed cell death protein 4; PI3K, phosphatidylinosital 3-kinases; PTEN, phosphatase and tensin homolog; SCF, stem cell factor; SCN, severe congenital neutropenia; ST-HSC, short-term hematopoietic stem cell; T, T-cell; Tpo, thrombopoietin; TpoR, thrombopoietin receptor. Black, blue, orange, and maroon solid arrows represent normal hematopoietic signaling, solid red lines indicate abnormal signaling, arrowhead represents causal mechanism, ⊥-ended dashed lines represent inhibitory mechanism, knob-end represents aberrant expression associated with abnormal signaling/phenotype.
Paper: MicroRNAs in the Midst of Myeloid Signal Transduction. SARA L. STOFFERS, et al. J Cell Physiol. ;227(2):525-533. PMC5569249, F1
Pathway figure: miRNA pathways in myeloid differentiation and myeloid-derived malignancies
